NMRK1 (Homo sapiens): relations recorded in Comparative Toxicogenomics Database
This database curates links between chemicals and genes. Its gene-to-gene pairs are inferred by rule, often only because both genes are linked to the same chemical, so the cited papers may not show a direct effect.

NMRK1 has its expression controlled by NOG [PMID 27188386].
NMRK1 is affected by 17beta-estradiol [PMID 26865669]; 2,3,7,8-tetrachlorodibenzodioxine [PMID 17101203]; 5-aza-2'-deoxycytidine [PMID 23300844]; N(alpha)-methyl-L-tryptophan [PMID 31054353]; all-trans-retinoic acid [PMID 33167477]; cisplatin [PMID 23300844, 27392435]; clomiphene [PMID 26865669]; copper(II) sulfate [PMID 19549813]; cyclosporin A [PMID 20106945, 27989131]; dicrotophos [PMID 28302478]; diethylstilbestrol [PMID 26865669]; dimethyl sulfoxide [PMID 24834073]; dorsomorphin [PMID 27188386]; entinostat [PMID 26272509, 27188386]; estrone [PMID 26865669]; fulvestrant [PMID 26865669]; genistein [PMID 26865669]; hexestrol [PMID 26865669]; mercury dibromide [PMID 26272509, 27188386]; mestranol [PMID 26865669]; methylmercury chloride [PMID 23179753]; niclosamide [PMID 36318118]; ozone [PMID 35430440]; p-chloromercuribenzoic acid [PMID 26272509, 27188386]; paracetamol [PMID 21420995].
NMRK1 is affected by phenylmercury acetate [PMID 26272509, 27188386]; propanal [PMID 26079696]; raloxifene hydrochloride [PMID 26865669]; silicon dioxide [PMID 25351596, 25895662]; sodium arsenite [PMID 34032870]; temozolomide [PMID 31758290]; tert-butyl hydroperoxide [PMID 15336504]; trichostatin A [PMID 24935251, 26705709]; triclosan [PMID 30510588]; valproic acid [PMID 19101580, 23179753, 24383497, 24935251, 25979313, 26272509 and 2 more].